Reaction: 2-furoyl-CoA (MNXM2321) + ADP (MNXM40333) + phosphate (MNXM9) = ATP (MNXM3) + 2-furoate (MNXM4290) + CoA (MNXM727276)
Mass and charge balanced.
Compounds:
- 2-furoyl-CoA (MNXM2321; chebi:57333), C26H34N7O18P3S, charge -4, SMILES CC(C)(COP(=O)([O-])OP(=O)([O-])OC[C@H]1O[C@@H](N2C=NC3=C2N=CN=C3N)[C@H](O)[C@@H]1OP(=O)([O-])[O-])[C@@H](O)C(=O)NCCC(=O)NCCSC(=O)C1=CC=CO1
- ADP (MNXM40333; chebi:456216), C10H12N5O10P2, charge -3, SMILES NC1=NC=NC2=C1N=CN2[C@@H]1O[C@H](COP(=O)([O-])OP(=O)([O-])[O-])[C@@H](O)[C@H]1O
- phosphate (MNXM9; chebi:43474), HO4P, charge -2, SMILES [H]OP(=O)([O-])[O-]
- ATP (MNXM3; chebi:30616), C10H12N5O13P3, charge -4, SMILES NC1=NC=NC2=C1N=CN2[C@@H]1O[C@H](COP(=O)([O-])OP(=O)([O-])OP(=O)([O-])[O-])[C@@H](O)[C@H]1O
- 2-furoate (MNXM4290; chebi:16739), C5H3O3, charge -1, SMILES O=C([O-])C1=CC=CO1
- CoA (MNXM727276; chebi:57287), C21H32N7O16P3S, charge -4, SMILES CC(C)(COP(=O)([O-])OP(=O)([O-])OC[C@H]1O[C@@H](N2C=NC3=C2N=CN=C3N)[C@H](O)[C@@H]1OP(=O)([O-])[O-])[C@@H](O)C(=O)NCCC(=O)NCCS

The same reaction in each source database:
- MetaCyc: 2-furoate + coenzyme A + ATP => 2-furoyl-CoA + ADP + phosphate
- ModelSEED: ATP + CoA + 2-Furoate = ADP + 2-Furoyl-CoA + phosphate-group
- ModelSEED: ATP + CoA + 2-Furoate = ADP + Phosphate + 2-Furoyl-CoA

Names: RXN-13094.c
EC numbers: 6.2.1
Source identifiers: MetaCyc RXN-13094, ModelSEED rxn23379, ModelSEED rxn45274
MetaNetX MNXR117899
